Organism: Escherichia coli K-12
EC: 2.7.7.23; 2.3.1.157
Copies in the complex: 3

## Function
Involved in magnesium ion binding. Catalyzes the last two sequential reactions in the de novo biosynthetic pathway for UDP-GlcNAc. Responsible for the acetylation of Glc-N-1-P to give GlcNAc-1-P and for the uridyl transfer from UTP to GlcNAc-1-P which produces UDP-GlcNAc.

## Reactions catalysed
Glucosamine-1P + Acetyl-CoA => N-Acetyl-glucosamine 1-phosphate + Coenzyme A + Hydrogen Ion
N-Acetyl-glucosamine 1-phosphate + Uridine triphosphate + Hydrogen Ion => Uridine diphosphate-N-acetylglucosamine + diphosphate

Enzyme or complex: fused N-acetylglucosamine-1-phosphate uridyltransferase and glucosamine-1-phosphate acetyltransferase (Bifunctional protein glmU, glmU, UniProt P0ACC7)